Inositol-3-phosphate synthase 1 (gene ISYNA1, UniProt Q9NPH2, HMDBP05901, locus 19p13.11); also called IPS 1, MI-1-P synthase, MIP synthase, Myo-inositol 1-phosphate synthase A1, Myo-inositol-1-phosphate synthase, hINO1, hIPS, Myo-inositol 1-phosphate synthase

Organism: Homo sapiens
EC: 5.5.1.4
Location: Cytoplasm
General function: Involved in inositol-3-phosphate synthase activity
Specific function: Key enzyme in myo-inositol biosynthesis pathway that catalyzes the conversion of glucose 6-phosphate to 1-myo-inositol 1-phosphate in a NAD-dependent manner. Rate-limiting enzyme in the synthesis of all inositol-containing compounds.
Domains: Inos-1-P_synth (PF01658), NAD_binding_5 (PF07994)

Reactions
Glucose 6-phosphate = myo-Inositol 1-phosphate (experimental data; R07324)

Associated metabolites
myo-Inositol 1-phosphate; Glucose 6-phosphate; NAD; NADH; myo-Inositol 6-phosphate; D-myo-Inositol 3-phosphate; Glycerol (PMID 17139284, 17016423, 10592235)

Pathways
Inositol phosphate metabolism (map00562); Inositol Phosphate Metabolism (SMP00462); Inositol phosphate metabolism (map00562); myo-inositol biosynthesis

Gene Ontology
Biological process: phospholipid biosynthetic process; inositol biosynthetic process
Cellular component: cytoplasm
Function: binding; catalytic activity; isomerase activity; intramolecular lyase activity; inositol-3-phosphate synthase activity
Molecular function: nucleotide binding; inositol-3-phosphate synthase activity
Process: metabolic process; small molecule metabolic process; alcohol metabolic process; organophosphate metabolic process; phospholipid metabolic process; polyol metabolic process; phospholipid biosynthetic process; inositol metabolic process; inositol biosynthetic process

References
PMID 14702039, PMID 15489334, PMID 17974005, PMID 12941308, PMID 17121280, PMID 15464731, PMID 15024000, PMID 17988368, PMID 17901568